Isovaleric Acidemia
Source: PathBank, through Pathway Commons. Organism: Homo sapiens.
Genes (30): ABAT, ACAA2, ACAD8, ACADM, ACADS, ACADSB, ACAT1, ALDH2, ALDH6A1, AOX1, AUH, BCAT1, BCKDHA, BCKDHB, DBT, DLD, ECHS1, HIBADH, HIBCH, HMGCL, HMGCS2, HSD17B10, IVD, MCCC1, MCCC2, MCEE, MMUT, OXCT1, PCCA, PCCB
Small molecules (47): (2S,3S)-3-hydroxy-2-methylbutanoyl-CoA; (3S)-3-hydroxy-3-methylglutaryl-CoA; (R)-methylmalonyl-CoA; (S)-3-aminoisobutyric acid; (S)-3-hydroxyisobutyric acid; (S)-3-hydroxyisobutyryl-CoA; (S)-methylmalonaldehydic acid; (S)-methylmalonyl-CoA; 2-methyl-1-hydroxypropylthiamine diphosphate; 2-methylacetoacetyl-CoA; 2-methylbutanoyl-CoA; 2-methylcrotonoyl-CoA; 2-oxoglutaric acid; 3-Methyl-1-hydroxybutyl-ThPP; 3-hydroxyisovaleryl-CoA; 3-methyl-2-oxobutanoic acid; 3-methyl-2-oxovaleric acid; 3-methylbut-2-enoyl-CoA; 4-methyl-2-oxopentanoic acid; Coenzyme A; L-glutamic acid; L-isoleucine; L-leucine; L-valine; NAD(+); NADH; S(8)-(2-methylbutanoyl)dihydrolipoamide; S(8)-(2-methylpropanoyl)dihydrolipoamide; S(8)-(3-methylbutanoyl)dihydrolipoamide; acetoacetic acid; acetoacetyl-CoA; acetyl-CoA; dihydrolipoamide; hydrogen peroxide; hydrogencarbonate; hydron; isobutyryl-CoA; isovaleryl-CoA; lipoamide; methacrylyl-CoA; methylmalonic acid; propionyl-CoA; succinic acid; succinyl-CoA; thiamine(1+) diphosphate; trans-3-methylglutaconyl-CoA; water
The pairs below are inferred automatically from reactions and complexes. Any citations are for those, not for the pair itself.

Binary relations derived from the pathway's reactions:
- ABAT catalyses a step that precedes the step catalysed by ALDH2, AOX1; ALDH6A1 [PMID 1527093, 6418146, 10947204, 11238307, 15304357].
- ACAA2 catalyses a step that precedes the step catalysed by ACAT1 [PMID 676035, 3709573, 4721607, 7649996, 7775433, 7923814 and 14 more]; ALDH6A1 [PMID 1527093, 4721607, 6418146, 7649996, 7775433, 7923814 and 11 more]; DBT [PMID 1429740, 2188967, 2914958, 4721607, 7649996, 7775433 and 15 more]; HMGCS2 [PMID 7649996, 7775433, 7893153, 7923814, 9469587, 9568246 and 10 more]; PCCA, PCCB [PMID 3460076, 8188292, 9469587, 9819701, 10407780].
- ACAD8 catalyses a step that precedes the step catalysed by ACADM, ACADS, ACADSB; ECHS1 [PMID 2565344, 3035565, 7558027, 7698750, 8276399, 8824301 and 8 more].
- ACADM catalyses a step that precedes the step catalysed by ACAD8, ACADSB [PMID 1047780, 2565344, 3035565, 7698750, 8276399, 8973539 and 10 more]; ACADS [PMID 1047780, 2565344, 3035565, 7698750, 8276399, 8973539 and 9 more]; ECHS1 [PMID 1047780, 2565344, 3035565, 3597357, 7558027, 7698750 and 19 more]; IVD [PMID 1047780, 8973539, 9214289, 9469587, 9819701, 10407780 and 1 more].
- ACADS catalyses a step that precedes the step catalysed by ACAD8, ACADSB [PMID 2565344, 3035565, 7698750, 8276399, 12359132, 12359260 and 1 more]; ACADM [PMID 2565344, 3035565, 7698750, 8276399, 12359132, 12359260 and 3 more]; ECHS1 [PMID 2565344, 3035565, 3597357, 7558027, 7698750, 8276399 and 9 more]; IVD.
- ACADSB catalyses a step that precedes the step catalysed by ACAD8 [PMID 1047780, 2565344, 3035565, 7698750, 8276399, 8973539 and 8 more]; ACADM [PMID 1047780, 1730577, 1912723, 2565344, 3035565, 7318031 and 14 more]; ACADS [PMID 1047780, 2565344, 3035565, 7698750, 8276399, 8973539 and 9 more]; ECHS1 [PMID 1047780, 1730577, 1912723, 1988037, 2112956, 2565344 and 21 more]; IVD [PMID 1047780, 8973539, 9214289, 9469587, 9819701, 10407780 and 1 more].
- ACAT1 catalyses a step that precedes the step catalysed by ACAA2 [PMID 676035, 3597357, 3709573, 4062874, 4721607, 7649996 and 17 more]; ALDH2; ALDH6A1 [PMID 676035, 1527093, 6418146, 10947204, 17371050, 20167786 and 1 more]; BCKDHA, DBT [PMID 676035, 1429740, 2188967, 2365818, 2914958, 3718468 and 8 more]; BCKDHB [PMID 676035, 1429740, 2188967, 2365818, 2699399, 2914958 and 10 more]; DLD [PMID 676035, 1429740, 1542694, 2188967, 2365818, 2914958 and 19 more]; HMGCS2 [PMID 676035, 3709573, 5725512, 7893153, 11479731, 17371050]; OXCT1 [PMID 10964512, 11756565].
- ALDH6A1 catalyses a step that precedes the step catalysed by ACADM [PMID 1527093, 2565344, 3035565, 7698750, 8276399, 10947204 and 3 more]; ACAT1 [PMID 676035, 1527093, 6418146, 10947204, 17371050]; HMGCS2 [PMID 1527093, 6418146, 7893153, 10947204]; MCCC1, MCCC2 [PMID 10947204, 11170888]; PCCA, PCCB [PMID 1527093, 3460076, 6765947, 8188292, 8434582, 10947204 and 2 more].
- AUH catalyses a step that precedes the step catalysed by HMGCL [PMID 3082934, 8027038, 11129331, 11738050, 12434311].
- BCAT1 catalyses a step that precedes the step catalysed by BCKDHA, BCKDHB [PMID 2365818, 6933702, 9621512].
- BCKDHA catalyses a step that precedes the step catalysed by BCKDHB [PMID 1429740, 2699399, 2914958, 9665099]; PCCA, PCCB [PMID 3718468, 8434582].
- BCKDHB catalyses a step that precedes the step catalysed by BCKDHA; PCCA, PCCB [PMID 3718468, 8434582].
- DBT catalyses a step that precedes the step catalysed by ACAD8 [PMID 1429740, 2365818, 2914958, 11013134]; ACADM [PMID 1429740, 2914958, 11013134]; ACADSB [PMID 1429740, 2914958, 9621512, 11013134]; ACADS, DLD; IVD [PMID 1429740, 2365818, 2914958, 7640268, 9214289]; PCCA, PCCB [PMID 3718468, 8434582].
- DLD catalyses a step that precedes the step catalysed by BCKDHA, HSD17B10; BCKDHB [PMID 1429740, 2699399, 2914958, 9665099, 15355973]; HMGCS2 [PMID 3174635, 7893153, 9045657, 11479731, 12372595, 16049940 and 1 more]; PCCA, PCCB [PMID 3718468, 8434582].
- ECHS1 catalyses a step that precedes the step catalysed by ABAT; ACADM [PMID 1047780, 2565344, 3035565, 7698750, 7923814, 8188708 and 15 more]; ALDH2 [PMID 12654921, 20195903, 20490924]; ALDH6A1 [PMID 1527093, 6418146, 8188708, 10947204, 11580916]; AOX1 [PMID 4452359, 6137188, 7567999, 7834997, 8962082, 11750882]; HIBCH [PMID 8824301, 13457352, 26251176]; HMGCS2 [PMID 7893153, 20195903, 20490924]; HSD17B10 [PMID 1121275, 4452359, 6137188, 7558027, 7567999, 7649996 and 26 more].
- HIBADH catalyses a step that precedes the step catalysed by ABAT [PMID 7527207, 16466957]; ALDH2, AOX1; ALDH6A1 [PMID 1527093, 7527207, 10947204, 13416257, 16466957].
- HIBCH catalyses a step that precedes the step catalysed by ACAA2 [PMID 13457352, 18371312]; ACAT1 [PMID 3709573, 5725512, 8824301, 13457352, 17371050]; ALDH2, ECHS1; ALDH6A1 [PMID 1527093, 8824301, 10947204, 13457352]; BCKDHA, BCKDHB, DBT [PMID 2188967, 2365818, 3718468, 7918575, 8824301, 9621512 and 4 more]; DLD [PMID 2188967, 2365818, 3174635, 3718468, 7918575, 8076640 and 12 more]; HIBADH [PMID 8824301, 13416257, 13457352, 16466957].
- HMGCL catalyses a step that precedes the step catalysed by ACAA2 [PMID 4721607, 7649996, 7775433, 7923814, 8241273, 8440722 and 10 more]; ACAT1 [PMID 676035, 8027038, 8440722, 11129331, 17371050, 20167786 and 1 more]; HMGCS2 [PMID 7893153, 8027038, 8440722, 11129331, 11479731]; OXCT1 [PMID 6016620, 8027038, 8440722, 8751852, 10964512, 11129331 and 1 more].
- HMGCS2 catalyses a step that precedes the step catalysed by ACAA2 [PMID 7649996, 7775433, 7893153, 7923814, 9469587, 9568246 and 10 more]; ACADSB, ALDH2; ACAT1 [PMID 676035, 3709573, 5725512, 7893153, 11479731, 17371050]; ALDH6A1 [PMID 1527093, 6418146, 7893153, 10947204, 11479731]; BCKDHA, DBT [PMID 1429740, 2188967, 2365818, 2914958, 3718468, 7893153 and 6 more]; BCKDHB [PMID 1429740, 2188967, 2365818, 2699399, 2914958, 3718468 and 8 more]; DLD [PMID 1429740, 1542694, 2188967, 2365818, 2914958, 3174635 and 17 more]; HMGCL [PMID 7893153, 8027038, 8440722, 11129331, 11479731].
- HSD17B10 catalyses a step that precedes the step catalysed by ACAA2 [PMID 7567999, 7649996, 7775433, 7846063, 7923814, 7946524 and 15 more]; ALDH2, DLD; HMGCS2 [PMID 7893153, 17143551, 17143552].
- IVD catalyses a step that precedes the step catalysed by ACADM, ACADS, ACADSB.
- MCEE catalyses a step that precedes the step catalysed by MMUT [PMID 1346616, 1670635, 1970180, 1977311, 2567699, 7909321 and 13 more].
- MMUT catalyses a step that precedes the step catalysed by OXCT1 [PMID 1346616, 2567699, 6016620, 8751852, 8990001, 10964512 and 7 more].
- OXCT1 catalyses a step that precedes the step catalysed by ACAA2 [PMID 18371312]; ACAT1 [PMID 3709573, 6016620, 8751852, 10964512, 11756565, 17371050]; HMGCS2 [PMID 6016620, 7893153, 8751852, 10964512, 11479731, 11756565].
- Each of PCCA, PCCB catalyses a step that precedes the step catalysed by MCEE [PMID 3460076, 6765947, 8188292, 8434582, 11481338, 13752080 and 2 more].
- Coenzyme A is consumed under control of ACAA2, ALDH6A1, DBT.
- acetoacetic acid is consumed under control of OXCT1 [PMID 8751852, 11756565].
- acetoacetyl-CoA is consumed under control of HMGCS2.
- acetyl-CoA is consumed under control of ACAT1, HMGCS2.
- water is consumed under control of ALDH2, ALDH6A1, HMGCS2.
- succinyl-CoA is consumed under control of OXCT1.
- (2S,3S)-3-hydroxy-2-methylbutanoyl-CoA is consumed under control of HSD17B10 [PMID 12696021, 15342248].
- (R)-methylmalonyl-CoA is consumed under control of MMUT [PMID 1670635, 1970180, 1977311, 2567699, 7909321, 8990001 and 10 more].
- (S)-methylmalonyl-CoA is consumed under control of MCEE [PMID 11481338, 13934211].
- (3S)-3-hydroxy-3-methylglutaryl-CoA is consumed under control of HMGCL [PMID 8440722, 11111079, 11129331].
- 2-methylacetoacetyl-CoA is consumed under control of ACAA2, HSD17B10.
- 2-methylbutanoyl-CoA is consumed under control of ACADM, ACADS, ACADSB.
- 2-methylcrotonoyl-CoA is consumed under control of ACADM, ECHS1.
- isobutyryl-CoA is consumed under control of ACAD8, ACADM, ACADS, ACADSB.
- 3-methylbut-2-enoyl-CoA is consumed under control of ACADM, MCCC1, MCCC2.
- isovaleryl-CoA is consumed under control of ACADM, IVD.
- trans-3-methylglutaconyl-CoA is consumed under control of AUH [PMID 3082934, 11738050, 12434311].
- propionyl-CoA is consumed under control of PCCA, PCCB [PMID 6765947, 13752080, 16023992].
- Each of L-leucine, L-valine, L-isoleucine is consumed under control of BCAT1 [PMID 6933702, 9165094].
- NAD(+) is consumed under control of ALDH2, ALDH6A1, DLD.
- Each of L-glutamic acid, (S)-3-aminoisobutyric acid is consumed under control of ABAT.
- Each of 3-methyl-2-oxobutanoic acid, lipoamide, 3-methyl-2-oxovaleric acid, 4-methyl-2-oxopentanoic acid, 2-methyl-1-hydroxypropylthiamine diphosphate, 3-Methyl-1-hydroxybutyl-ThPP, thiamine(1+) diphosphate is consumed under control of BCKDHA, BCKDHB.
- hydrogencarbonate is consumed under control of MCCC1, MCCC2 [PMID 7059658, 7356336, 11170888, 11181649, 11406611, 16023992]; PCCA, PCCB [PMID 3460076, 8188292, 8434582].
- Each of S(8)-(2-methylpropanoyl)dihydrolipoamide, S(8)-(3-methylbutanoyl)dihydrolipoamide, S(8)-(2-methylbutanoyl)dihydrolipoamide is consumed under control of DBT.
- dihydrolipoamide is consumed under control of DLD [PMID 15355973].
- methacrylyl-CoA is consumed under control of ACADM; ECHS1 [PMID 9073515, 26251176].
- (S)-methylmalonaldehydic acid is consumed under control of ABAT, ALDH2, ALDH6A1, AOX1.
- (S)-3-hydroxyisobutyryl-CoA is consumed under control of HIBCH [PMID 8824301].
- 3-hydroxyisovaleryl-CoA is consumed under control of ECHS1.
- 2-oxoglutaric acid is consumed under control of ABAT, BCAT1.
- (S)-3-hydroxyisobutyric acid is consumed under control of ECHS1, HIBADH.
- Coenzyme A is used to produce 2-methylbutanoyl-CoA, NADH, acetyl-CoA, dihydrolipoamide, hydrogencarbonate, isobutyryl-CoA, isovaleryl-CoA, propionyl-CoA.
- Each of acetoacetic acid, succinyl-CoA is used to produce acetoacetyl-CoA, succinic acid.
- acetoacetyl-CoA is used to produce (3S)-3-hydroxy-3-methylglutaryl-CoA, Coenzyme A.
- acetyl-CoA is used to produce (3S)-3-hydroxy-3-methylglutaryl-CoA, Coenzyme A, acetoacetyl-CoA.
- water is used to produce (3S)-3-hydroxy-3-methylglutaryl-CoA, Coenzyme A, NADH, methylmalonic acid, propionyl-CoA; hydrogencarbonate [PMID 7011879, 7574487, 7672338, 10677517, 10938543, 11101628 and 10 more].
- (2S,3S)-3-hydroxy-2-methylbutanoyl-CoA is used to produce 2-methylacetoacetyl-CoA [PMID 12696021, 15342248].
- (R)-methylmalonyl-CoA is used to produce succinyl-CoA.
- (S)-methylmalonyl-CoA is used to produce (R)-methylmalonyl-CoA [PMID 11481338, 13934211].
- (3S)-3-hydroxy-3-methylglutaryl-CoA is used to produce acetoacetic acid [PMID 8440722]; acetyl-CoA.
- 2-methylacetoacetyl-CoA is used to produce acetyl-CoA; (2S,3S)-3-hydroxy-2-methylbutanoyl-CoA [PMID 12696021, 15342248]; propionyl-CoA [PMID 17371050].
- 2-methylbutanoyl-CoA is used to produce 2-methylcrotonoyl-CoA.
- 2-methylcrotonoyl-CoA is used to produce (2S,3S)-3-hydroxy-2-methylbutanoyl-CoA, 2-methylbutanoyl-CoA.
- isobutyryl-CoA is used to produce methacrylyl-CoA.
- 3-methylbut-2-enoyl-CoA is used to produce isovaleryl-CoA, trans-3-methylglutaconyl-CoA.
- Each of isovaleryl-CoA, 3-hydroxyisovaleryl-CoA is used to produce 3-methylbut-2-enoyl-CoA.
- trans-3-methylglutaconyl-CoA is used to produce (3S)-3-hydroxy-3-methylglutaryl-CoA.
- propionyl-CoA is used to produce (S)-methylmalonyl-CoA [PMID 6765947, 13752080, 16023992].
- L-leucine is used to produce 4-methyl-2-oxopentanoic acid, L-glutamic acid.
- NAD(+) is used to produce NADH, hydrogencarbonate, hydron, lipoamide, methylmalonic acid, propionyl-CoA.
- L-glutamic acid is used to produce (S)-3-aminoisobutyric acid, 2-oxoglutaric acid.
- L-valine is used to produce 3-methyl-2-oxobutanoic acid, L-glutamic acid.
- Each of 3-methyl-2-oxobutanoic acid, 3-methyl-2-oxovaleric acid is used to produce 2-methyl-1-hydroxypropylthiamine diphosphate.
- L-isoleucine is used to produce 3-methyl-2-oxovaleric acid, L-glutamic acid.
- lipoamide is used to produce S(8)-(2-methylbutanoyl)dihydrolipoamide, S(8)-(2-methylpropanoyl)dihydrolipoamide, S(8)-(3-methylbutanoyl)dihydrolipoamide [PMID 11839747, 12387880, 15576032]; thiamine(1+) diphosphate.
- hydrogencarbonate is used to produce (S)-methylmalonyl-CoA; trans-3-methylglutaconyl-CoA [PMID 7356336, 11181649, 11406611, 16023992].
- S(8)-(2-methylpropanoyl)dihydrolipoamide is used to produce isobutyryl-CoA; dihydrolipoamide [PMID 1429740, 1943690, 2699399, 7963542, 9665099, 10966480].
- dihydrolipoamide is used to produce NADH, hydron; lipoamide [PMID 15355973].
- S(8)-(3-methylbutanoyl)dihydrolipoamide is used to produce isovaleryl-CoA; dihydrolipoamide [PMID 1943690].
- methacrylyl-CoA is used to produce isobutyryl-CoA; (S)-3-hydroxyisobutyryl-CoA [PMID 9073515, 26251176].
- (S)-methylmalonaldehydic acid is used to produce (S)-3-aminoisobutyric acid, 2-oxoglutaric acid, NADH, hydrogen peroxide, hydrogencarbonate, methylmalonic acid, propionyl-CoA.
- (S)-3-hydroxyisobutyryl-CoA is used to produce (S)-3-hydroxyisobutyric acid, Coenzyme A.
- S(8)-(2-methylbutanoyl)dihydrolipoamide is used to produce 2-methylbutanoyl-CoA; dihydrolipoamide [PMID 1943690].
- methylmalonic acid is used to produce (R)-methylmalonyl-CoA.
- 2-oxoglutaric acid is used to produce (S)-methylmalonaldehydic acid, 3-methyl-2-oxobutanoic acid, 3-methyl-2-oxovaleric acid, 4-methyl-2-oxopentanoic acid, L-glutamic acid.
- (S)-3-aminoisobutyric acid is used to produce (S)-methylmalonaldehydic acid, L-glutamic acid.
- (S)-3-hydroxyisobutyric acid is used to produce (S)-methylmalonaldehydic acid.
- 4-methyl-2-oxopentanoic acid is used to produce 3-Methyl-1-hydroxybutyl-ThPP.
- 2-methyl-1-hydroxypropylthiamine diphosphate is used to produce S(8)-(2-methylbutanoyl)dihydrolipoamide, S(8)-(2-methylpropanoyl)dihydrolipoamide, thiamine(1+) diphosphate.
- 3-Methyl-1-hydroxybutyl-ThPP is used to produce S(8)-(3-methylbutanoyl)dihydrolipoamide, thiamine(1+) diphosphate.
- thiamine(1+) diphosphate is used to produce 2-methyl-1-hydroxypropylthiamine diphosphate, 3-Methyl-1-hydroxybutyl-ThPP.
- ABAT controls production of (S)-3-aminoisobutyric acid, (S)-methylmalonaldehydic acid, 2-oxoglutaric acid, L-glutamic acid.
- ACAA2 controls production of acetyl-CoA, propionyl-CoA.
- ACAD8 controls production of methacrylyl-CoA [PMID 9889013, 11013134, 12359132, 14752098].
- ACADM controls production of 2-methylbutanoyl-CoA, 2-methylcrotonoyl-CoA, 3-methylbut-2-enoyl-CoA, isobutyryl-CoA, isovaleryl-CoA; methacrylyl-CoA [PMID 11013134].
- ACADS controls production of 2-methylcrotonoyl-CoA, methacrylyl-CoA.
- ACADSB controls production of 2-methylcrotonoyl-CoA [PMID 10832746, 11013134]; methacrylyl-CoA.
- ACAT1 controls production of Coenzyme A, acetoacetyl-CoA.
- ALDH2 controls production of NADH, methylmalonic acid.
- ALDH6A1 controls production of propionyl-CoA [PMID 1527093, 10947204]; NADH; hydrogencarbonate [PMID 10947204].
- AOX1 controls production of hydrogen peroxide [PMID 43154, 6380540, 11050152, 11306106, 14709625, 22279051]; methylmalonic acid.
- AUH controls production of (3S)-3-hydroxy-3-methylglutaryl-CoA [PMID 3082934, 12434311].
- BCAT1 controls production of 3-methyl-2-oxovaleric acid, 4-methyl-2-oxopentanoic acid, L-glutamic acid; 3-methyl-2-oxobutanoic acid [PMID 16141215].
- BCKDHA controls production of 2-methyl-1-hydroxypropylthiamine diphosphate, 3-Methyl-1-hydroxybutyl-ThPP, S(8)-(2-methylbutanoyl)dihydrolipoamide, S(8)-(2-methylpropanoyl)dihydrolipoamide, S(8)-(3-methylbutanoyl)dihydrolipoamide, thiamine(1+) diphosphate.
- BCKDHB controls production of S(8)-(2-methylpropanoyl)dihydrolipoamide [PMID 2699399, 9665099]; 2-methyl-1-hydroxypropylthiamine diphosphate, 3-Methyl-1-hydroxybutyl-ThPP, S(8)-(2-methylbutanoyl)dihydrolipoamide, S(8)-(3-methylbutanoyl)dihydrolipoamide, thiamine(1+) diphosphate.
- DBT controls production of 2-methylbutanoyl-CoA, dihydrolipoamide, isobutyryl-CoA, isovaleryl-CoA.
- DLD controls production of NADH, hydron; lipoamide [PMID 15355973].
- ECHS1 controls production of (2S,3S)-3-hydroxy-2-methylbutanoyl-CoA, (S)-methylmalonaldehydic acid, 3-methylbut-2-enoyl-CoA; (S)-3-hydroxyisobutyryl-CoA [PMID 9073515, 26251176].
- HIBADH controls production of (S)-methylmalonaldehydic acid.
- HIBCH controls production of (S)-3-hydroxyisobutyric acid, Coenzyme A.
- HMGCL controls production of acetoacetic acid [PMID 8440722]; acetyl-CoA.
- HMGCS2 controls production of Coenzyme A; (3S)-3-hydroxy-3-methylglutaryl-CoA [PMID 1358203, 7893153, 11479731].
- HSD17B10 controls production of (2S,3S)-3-hydroxy-2-methylbutanoyl-CoA; 2-methylacetoacetyl-CoA [PMID 12696021, 15342248].
- IVD controls production of 3-methylbut-2-enoyl-CoA.
- Each of MCCC1, MCCC2 controls production of trans-3-methylglutaconyl-CoA [PMID 7356336, 11170888, 11181649, 11406611, 16023992].
- MCEE controls production of (R)-methylmalonyl-CoA [PMID 11481338, 13934211].
- MMUT controls production of succinyl-CoA.
- OXCT1 controls production of acetoacetyl-CoA, succinic acid.
- Each of PCCA, PCCB controls production of (S)-methylmalonyl-CoA [PMID 6765947, 13752080, 16023992].
- Coenzyme A reacts with (S)-methylmalonaldehydic acid, 2-methylacetoacetyl-CoA, NAD(+), S(8)-(2-methylbutanoyl)dihydrolipoamide, S(8)-(2-methylpropanoyl)dihydrolipoamide, S(8)-(3-methylbutanoyl)dihydrolipoamide, water.
- acetoacetic acid reacts with succinyl-CoA.
- acetoacetyl-CoA reacts with acetyl-CoA, water.
- acetyl-CoA reacts with water.
- water reacts with (S)-methylmalonaldehydic acid, NAD(+).
- Each of 3-methylbut-2-enoyl-CoA, propionyl-CoA reacts with hydrogencarbonate.
- Each of L-leucine, L-valine, L-isoleucine reacts with 2-oxoglutaric acid.
- NAD(+) reacts with (S)-methylmalonaldehydic acid, dihydrolipoamide.
- L-glutamic acid reacts with (S)-methylmalonaldehydic acid.
- Each of 3-methyl-2-oxobutanoic acid, 3-methyl-2-oxovaleric acid, 4-methyl-2-oxopentanoic acid reacts with thiamine(1+) diphosphate.
- lipoamide reacts with 2-methyl-1-hydroxypropylthiamine diphosphate, 3-Methyl-1-hydroxybutyl-ThPP.
- 2-oxoglutaric acid reacts with (S)-3-aminoisobutyric acid.
- 2-methyl-1-hydroxypropylthiamine diphosphate reacts with 3-Methyl-1-hydroxybutyl-ThPP.
- Found in complexes with one another: BCKDHA, BCKDHB [PMID 3593587, 10745006, 14681455, 17329260].